SIAE (Homo sapiens): relations recorded in HumanCyc
The pairs below are inferred automatically from reactions and complexes. Any citations are for those, not for the pair itself.

SIAE catalyses a step that precedes the step catalysed by ACSS1; ACSS2 [PMID 10843999]; ACSS3.
SIAE controls consumption of N-acetyl-4-O-acetylneuraminate.
SIAE controls production of N-acetylneuraminate; acetate.